A compound

## Properties
Formula: C9H6Br2O4
Exact mass: 335.8633
Mol weight: 337.9495

Name of this compound: 3,5-Dibromo-4-hydroxyphenylpyruvate
KEGG compound C04285

## Cross-references
PubChem: 6947
ChEBI: 28128
NIKKAJI: J2.749.620B
